A KEGG ortholog group

Pathways
* RNA polymerase (map03020)

Functional classification
* KEGG Orthology (KO) > Brite Hierarchies > Protein families: genetic information processing > Transcription machinery
* Enzymes > 2. Transferases > 2.7  Transferring phosphorus-containing groups > 2.7.7  Nucleotidyltransferases > 2.7.7.6  DNA-directed RNA polymerase
* Transcription machinery > Prokaryotic type > Archaeal type > RNA polymerase > Core subunits
* RNA polymerases [br01611.html] > RNA polymerases in prokaryotes and eukaryotes

Name of this ortholog: DNA-directed RNA polymerase subunit B"
KEGG ortholog K03045
Symbol: rpoB2
EC: 2.7.7.6

Cross-references
* COG: COG0085
* GO: 0003899

References
* Hirata A and Murakami KS. Archaeal RNA polymerase. Curr Opin Struct Biol 19:724-31 (2009) PMID:19880312
